MYH9: innate immunity interactions
Curated in InnateDB. Organism: Homo sapiens.

- ACE physically associates with MYH9 (physical association). affinity chromatography technology, endothelial cell of umbilical vein, PMID 16186248
- ACE physically associates with MYH9 (physical association). coimmunoprecipitation, aortic endothelial cell, PMID 16186248
- GRK5 physically associates with MYH9 (physical association). pull down, epithelial cell, breast adenocarcinoma cell line, PMID 22952844